Pathway figure: Mechanism by which EBV promotes the occurrence and development of nasopharyngeal carcinoma
Paper: EBV Vaccines in the Prevention and Treatment of Nasopharyngeal Carcinoma. Weiwei Zhang, et al. Vaccines (Basel). 2025 May;13(5). PMC12115577, F1
Candidate Homo sapiens genes, from OCR of the figure and alias matching: MYH9, EPHA2, ITGA1, ITGA10, ITGA11, ITGA2, ITGA2B, ITGA3, ITGA4, ITGA5, ITGA6, ITGA7, ITGA8, ITGA9, ITGAD, ITGAE, ITGAL, ITGAM, ITGAV, ITGAX, ITGB1, ITGB2, ITGB3, ITGB4, ITGB5, ITGB6, ITGB7, ITGB8, ITGBL1, CR2, PDLIM7, PSMB9, NPC1

Caption: The mechanism by which EBV promotes the occurrence and development of nasopharyngeal carcinoma. (I) EBV can directly infect epithelial cells; the envelope proteins gH/gL and gB of EBV play a critical role in the process. For example, gH and gL can form heterodimers and bind to integrins αVβ5, αVβ6, or αVβ8 on the epithelial cell surface in the early stage [72,74]. And EphA2 is also a key receptor for EBV to invade epithelial cells [82]. NRP1 is an important molecule for EBV to enter nasopharyngeal epithelial cells. NRP1 can interact with the CendR special domain of EBV glycoprotein gB, enabling EBV to enter nasopharyngeal epithelial cells through macrocytic and lipid raff-dependent endocytosis mechanisms and activating the NrP1-dependent EGFR-ERK signaling pathway. The activation of the EGFR-ERK signaling pathway and the expression of NRP1 are two necessary factors for efficient EBV infection [69]. (II) EBV can efficiently transduce B cells to turn to immortalized lymphoblasts, and contact with epithelial cells to transfer viruses, and then induce NPC [83,84]. (III) EBNAs are a group of nuclear proteins encoded by EBV, which plays an important role in the pathogenesis of NPC. For example, EBNA1 can inhibit p53 and Rb, promote cell proliferation and genomic instability, and promote the proliferation and survival of tumor cells through various mechanisms [85,86,87,88].Arrow ↑ represents promotion and arrow ↓ represents inhibition. (IV) EBV infection can cause CpG upregulation, histone modification, change in proto-oncogene expression, leading to cell proliferation and apoptosis inhibition, and genome instability [89,90,91,92]. (V) The expression of LMP1 and LMP2A in EBV-infected cells downregulated MHC-I and reduced antigen presentation, leading to immune escape [93,94]. (VI) Environmental factors mainly include macro and micro aspects. Microscopic factors mainly form a favorable microenvironment for tumor growth through the interaction between viral proteins and host cytokines [95,96,97]. Macro factors mainly include environmental pollution, smoking, diet, formaldehyde, dust, heavy metal inhalation, etc. [98,99,100,101]
